Betaxolol Action Pathway (SMP0000299, PW000367)

Organism: Homo sapiens
Category: Metabolite Pathway / Drug Action

Summary
Betaxolol (also known as Betoptic or Lokren) is a selective beta blocker that can block beta1-adrenergic receptors and beta2-adrenergic receptors. Blocking of beta1-adrenergic receptors in heart and vascular smooth muscle can lead to reduced heart rate, cardiac output, and decreased blood pressure. Blocking of beta(2)-adrenergic receptors can lead to prevention of bronchospasm.

Proteins
Sodium/potassium-transporting ATPase subunit alpha-3 (ATP1A3, P13637); Ryanodine receptor 2 (RYR2, Q92736); ATP-binding cassette sub-family C member 8 (ABCC8, Q09428); Sodium channel protein type 5 subunit alpha (SCN5A, Q14524); ATPase, (Na+)/K+ transporting, beta 4 polypeptide (B7ZKV8); Sodium/potassium-transporting ATPase subunit gamma (FXYD2, P54710); Beta-1-syntrophin (SNTB1, Q13884); Troponin; ATP-binding cassette sub-family C member 9 (ABCC9, O60706); Sodium/potassium-transporting ATPase subunit beta-3 (ATP1B3, P54709); Potassium voltage-gated channel subfamily A member 5 (KCNA5, P22460); Disks large homolog 1 (DLG1, Q12959); Sarcoplasmic/endoplasmic reticulum calcium ATPase 2 (ATP2A2, P16615); Sodium/calcium exchanger 1 (SLC8A1, P32418); Inward rectifier potassium channel 2 (KCNJ2, P63252); Muscarinic acetylcholine receptor M2 (CHRM2, P08172); cAMP-dependent protein kinase catalytic subunit alpha (PRKACA, P17612); Sodium/potassium-transporting ATPase subunit beta-1 (ATP1B1, P05026); Sodium/potassium-transporting ATPase subunit beta-2 (ATP1B2, P14415); Voltage-dependent L-type calcium channel subunit alpha-1C (CACNA1C, Q13936); Potassium voltage-gated channel subfamily H member 2 (KCNH2, Q12809); Beta-2-syntrophin (SNTB2, Q13425); Alpha-1-syntrophin (SNTA1, Q13424); Potassium voltage-gated channel subfamily KQT member 1 (KCNQ1, P51787); Sodium/potassium-transporting ATPase subunit alpha-4 (ATP1A4, Q13733); Cardiac phospholamban (PLN, P26678); Potassium/sodium hyperpolarization-activated cyclic nucleotide-gated channel 4 (HCN4, Q9Y3Q4); Sodium/potassium-transporting ATPase subunit alpha-1 (ATP1A1, P05023); Voltage-dependent calcium channel subunit alpha-2/delta-2 (CACNA2D2, Q9NY47); Voltage-dependent T-type calcium channel subunit alpha-1G (CACNA1G, O43497); ATP-sensitive inward rectifier potassium channel 11 (KCNJ11, Q14654); Voltage-dependent T-type calcium channel subunit alpha-1H (CACNA1H, O95180); Voltage-dependent L-type calcium channel subunit beta-1 (CACNB1, Q02641); Beta-1 adrenergic receptor (ADRB1, P08588); cAMP-dependent protein kinase type I-alpha regulatory subunit (PRKAR1A, P10644); Potassium voltage-gated channel subfamily E member 1 (KCNE1, P15382); Kv channel-interacting protein 2 (KCNIP2, Q9NS61); Potassium voltage-gated channel subfamily E member 2 (KCNE2, Q9Y6J6); G protein-activated inward rectifier potassium channel 1 (KCNJ3, P48549); G protein-activated inward rectifier potassium channel 4 (KCNJ5, P48544); Inward rectifier potassium channel 4 (KCNJ4, P48050); Potassium voltage-gated channel subfamily D member 3 (KCND3, Q9UK17); Potassium channel subfamily K member 1 (KCNK1, O00180); Sodium/potassium-transporting ATPase subunit alpha-2 (ATP1A2, P50993); ATP-sensitive inward rectifier potassium channel 8 (KCNJ8, Q15842); Putative Dol-P-Glc:Glc(2)Man(9)GlcNAc(2)-PP-Dol alpha-1,2-glucosyltransferase (ALG10B, Q5I7T1); Tropomyosin beta chain (TPM2, P07951); Tropomyosin alpha-1 chain (TPM1, P09493)

Metabolites
Adenosine diphosphate; Adenosine triphosphate; Calcium; Phosphate; Potassium; Sodium; Water; Betaxolol

Reactions and transport
1. Transport: 3 Sodium [Extracellular Space] + Calcium [Cytosol] => Calcium [Extracellular Space] + 3 Sodium [Cytosol]; transporter: Sodium/calcium exchanger 1 (SLC8A1)
2. Transport: Potassium [Cytosol] => Potassium [Extracellular Space]; transporter: Potassium channel subfamily K member 1 (KCNK1), ATP-sensitive inward rectifier potassium channel (IKATP) (KCNJ8, ABCC8, KCNJ11, ABCC9), Voltage-gated rapid delayed rectifying potassium channel (IKr) (KCNE2, KCNH2, ALG10B), Inward rectifier potassium channel (IK1) (KCNJ2, KCNJ4), Voltage-gated slow delayed rectifying potassium channel (IK5) (KCNQ1, KCNE1), Voltage-gated ultra rapid delayed rectifying potassium channel (DLG1, KCNA5), Voltage-gated rapidly activating transient outward delayed rectifying potassium channel (IKto) (KCNIP2, KCND3), Acetylcholine-activated potassium channel (IKACh) (KCNJ5, KCNJ3)
3. Transport: Sodium [Extracellular Space] + Potassium [Cytosol] => Sodium [Cytosol] + Potassium [Extracellular Space]; transporter: Potassium/sodium hyperpolarization-activated cyclic nucleotide-gated channel 4 (HCN4)
4. Transport: 3 Sodium [Cytosol] + 2 Potassium [Extracellular Space] => 3 Sodium [Extracellular Space] + 2 Potassium [Cytosol]; transporter: Sodium/potassium ATPase (ATP1B2, ATP1A1, ATP1B1, FXYD2, ATP1A4, ATP1A2, ATP1B3, ATP1A3)
5. Transport: Sodium [Extracellular Space] => Sodium [Cytosol]; transporter: Voltage-gated sodium channel (INa) (SCN5A, SNTB1, SNTB2, SNTA1)
6. Transport: Calcium [Extracellular Space] => Calcium [Cytosol]; transporter: Voltage-gated T-type calcium channel (ICaT) (CACNA1G, CACNA1H), Voltage-depenent L-type calcium channel (CACNA2D2, CACNB1, CACNA1C)
7. Transport: Calcium [Cytosol] => Calcium [sarcoplasmic reticulum]; transporter: Ryanodine receptor 2 (RYR2)
8. Adenosine triphosphate [Cardiomyocyte, Cytosol] + Water [Cardiomyocyte, Cytosol] + Calcium [Cardiomyocyte, Cytosol] => Adenosine diphosphate [Cardiomyocyte, Cytosol] + Phosphate [Cardiomyocyte, Cytosol] + Calcium [Cardiomyocyte, sarcoplasmic reticulum]; catalysed by Sarcoplasmic/endoplasmic reticulum calcium ATPase 2 (ATP2A2) in sarcoplasmic reticulum; EC 3.6.3.8
9. Troponin + Calcium => Calcium_Troponin; in Cytoplasm

Regulation
Activation (+): cAMP-dependent protein kinase catalytic subunit alpha (PRKACA) [Cytosol]; cAMP-dependent protein kinase type I-alpha regulatory subunit (PRKAR1A) [Cytosol]; G-protein signalling cascade; Beta-1 adrenergic receptor (ADRB1) [Cell Membrane]
Activation (+): cAMP-dependent protein kinase catalytic subunit alpha (PRKACA) [Cytosol]; cAMP-dependent protein kinase catalytic subunit alpha activates Voltage-depenent L-type calcium channel; Voltage-depenent L-type calcium channel (CACNA2D2, CACNA1C, CACNB1) [Cell Membrane]
Activation (+): cAMP-dependent protein kinase catalytic subunit alpha (PRKACA) [Cytosol]; cAMP-dependent protein kinase catalytic subunit alpha activates Ryanodine receptor 2; Ryanodine receptor 2 (RYR2) [sarcoplasmic reticulum]
Activation (+): Calcium [Cytosol]; Calcium activates Ryanodine receptor 2; Ryanodine receptor 2 (RYR2) [sarcoplasmic reticulum]
Inhibition (-): Betaxolol; Betaxolol inhibition of Beta-1 adrenergic receptor; Beta-1 adrenergic receptor (ADRB1)
Activation (+): G-protein signalling cascade; Muscarinic acetylcholine receptor M2 (CHRM2) [Cell Membrane]; Acetylcholine-activated potassium channel (IKACh) (KCNJ5, KCNJ3)
Inhibition (-): Cardiac phospholamban inhibits Sarcoplasmic/endoplasmic reticulum calcium ATPase 2; Sarcoplasmic/endoplasmic reticulum calcium ATPase 2 (ATP2A2); Cardiac phospholamban (PLN) [sarcoplasmic reticulum]
[Calcium:Troponin] activates (+) Tropomyosin (TPM1, TPM2)

Linked pathways
Muscle Contraction via Tropomyosin; G-protein signalling cascade; Cardiac phospholamban inhibits Sarcoplasmic/endoplasmic reticulum calcium ATPase 2; Betaxolol inhibition of Beta-1 adrenergic receptor; cAMP-dependent protein kinase catalytic subunit alpha activates Voltage-depenent L-type calcium channel; cAMP-dependent protein kinase catalytic subunit alpha activates Ryanodine receptor 2; Calcium activates Ryanodine receptor 2

References
PMID 2825170, PMID 10477438, PMID 15164054, PMID 2430951, PMID 7536695, PMID 14702039, PMID 12953268, PMID 12539047, PMID 15174025